Operon: ralA
Organism: Escherichia coli K-12 MG1655
Source: RegulonDB 14.5
Location: 1413556-1413734, forward strand
Promoter sequences: the transcription start is the capital letter

Genes in order:
1. ralA (b4714): Rac prophage; small regulatory RNA antitoxin RalA

Transcription units:
- ralA, from promoter ralAp, start 0 from ralA, sequence cccgatgttgattattaataatcagctatgaagttttaatttgaatacaatgcaattctcGaggactgaagtttctcgcaa; ends at a mapped terminator. Strong evidence, PMID 24748661.
